One subsystem of Recon3D, a genome-scale metabolic model of Homo sapiens, version 3.01: 35 reactions and 64 genes.

1. Leukotriene-C4 Synthase, EC 4.4.1.20
   Leukotriene A4 + Reduced Glutathione → Leukotriene C4  (cytosol)
   Genes: LTC4S
   Evidence: PMID 8052639, 7937884

2. Gamma-Glutamyltransferase, EC 2.3.2.2
   H+ + Leukotriene C4 → Leukotriene D4 + 5-L-Gamma-Glutamyl Amino Acid  (extracellular space)
   Genes: GGT5 or GGT1 or GGT7 or GGT6 or GGT3P
   Evidence: PMID 6122208

3. Membrane Dipeptidase, EC 3.4.13.19
   H2O + Leukotriene D4 → Glycine + Leukotriene E4  (extracellular space)
   Genes: DPEP1 or DPEP3 or DPEP2
   Evidence: PMID 3563417, 6293969

4. HMR_1087
   H+ + Leukotriene E4 → 11-Trans-Leukotriene E4  (cytosol)

5. HMR_1092, EC 1.14.13.30
   H2O + Leukotriene A4 → 5S,12S-Dihydroxy-6Z,8E,10E,14Z-Eicosatetraenoic Acid  (cytosol)

6. 15-Hydroxyprostaglandin Dehydrogenase (NAD+), EC 1.1.1.141
   H+ + NADH + 15-Oxo-Lipoxin A4 ⇌ NAD+ + Lipoxin A4  (cytosol)
   Genes: HPGD

7. 15-Hydroxyprostaglandin Dehydrogenase (NAD+), EC 1.1.1.141
   H+ + NADPH + 13,14-Dihydro-15-Oxo-Lipoxin A4 ⇌ NADP+ + 13,14-Dihydro-Lipoxin A4  (cytosol)
   Genes: HPGD

8. Carbonyl Reductase (NADPH), EC 1.1.1.184
   NADP+ + Leukotriene B4 → H+ + NADPH + 12-Oxo-Leukotriene B4  (mitochondrion)
   Genes: DHRS4 or CBR1 or CBR3
   Evidence: PMID 7929234, 1326548
   KEGG R03864

9. Carbonyl Reductase (NADPH), EC 1.1.1.184
   NADP+ + 12-Oxo-10,11-Dihydro-20-Cooh-Ltb4 ⇌ H+ + NADPH + 12-Oxo-20-Carboxy-Leukotriene B4  (endoplasmic reticulum)
   Genes: DHRS4 or CBR1 or CBR3
   Evidence: PMID 8244977, 9862787

10. HMR_1115
   H2O + H+ + 12-Oxo-20-Carboxy-Leukotriene B4 ⇌ 12-Oxo-20-Trihydroxy-Leukotriene B4  (endoplasmic reticulum)
   Evidence: PMID 9799565, 9862787, 11368003

11. Leukotriene-B4 20-Monooxygenase, EC 1.14.13.30
   Oxygen + H+ + NADPH + Leukotriene B4 → H2O + NADP+ + W-Hydroxyl Leukotriene B4  (cytosol)
   Genes: CYP4F11 or CYP4F22 or CYP4F2 or CYP4F8 or CYP4F3
   KEGG R03866

12. Alcohol Dehydrogenase, EC 1.1.1.1
   NAD+ + W-Hydroxyl Leukotriene B4 ⇌ H+ + NADH + 20-Oxo-Leukotriene B4  (cytosol)
   Genes: ADHFE1 or ADH6 or ADH1A or ADH7 or ADH1B or ADH5 or ADH4 or ADH1C
   Evidence: PMID 9862787, 11368003, 9799565

13. Leukotriene-B4 20-Monooxygenase, EC 1.14.13.30
   Oxygen + H+ + NADPH + Leukotriene B4 → H2O + NADP+ + W-Hydroxyl Leukotriene B4  (mitochondrion)
   Genes: CYP4F11 or CYP4F22 or CYP4F2 or CYP4F8 or CYP4F3
   KEGG R03866

14. Carbonyl Reductase (NADPH), EC 1.1.1.184
   H+ + NADPH + 5-Oxo-6-Trans-Leukotriene B4 ⇌ NADP+ + 6-Trans-Leukotriene B4 (5S,12R-Dihydroxy-6E,8E,10E,14Z-Eicosatetraenoic Acid)  (peroxisome)
   Genes: DHRS4 or CBR1 or CBR3
   Evidence: PMID 9694844

15. HMR_1150
   H+ + NADPH + 5-Oxo-6-Trans-Leukotriene B4 ⇌ NADP+ + 6,7-Dihydro-5-Oxo-Leukotriene B4  (mitochondrion)
   Genes: CYP3A43 or CYP2D6 or CYP3A5 or CYP2C18 or CYP2E1 or CYP2J2 or CYP19A1 or CYP1B1 or CYP2C9 or CYP2C8 or CYP1A1 or CYP1A2 or CYP4B1 or CYP2U1 or CYP3A4 or CYP3A7 or CYP2S1 or CYP4F11 or CYP4Z1 or CYP4F12 or CYP4X1 or CYP4F8 or CYP2B6 or CYP2F1 or CYP2A13 or CYP2A7 or CYP2A6

16. Unspecific Monooxygenase, EC 1.14.14.1
   H+ + NADPH + 6,7-Dihydro-5-Oxo-Leukotriene B4 ⇌ NADP+ + 6,7-Dihydro-Leukotriene B4  (mitochondrion)
   Genes: CYP3A43 or CYP2D6 or CYP3A5 or CYP2C18 or CYP2E1 or CYP2J2 or CYP19A1 or CYP1B1 or CYP2C9 or CYP2C8 or CYP1A1 or CYP1A2 or CYP4B1 or CYP2U1 or CYP3A4 or CYP3A7 or CYP2C19 or CYP2S1 or CYP4F11 or CYP4Z1 or CYP4F12 or CYP4X1 or CYP4F8 or CYP2B6 or CYP2F1 or CYP2A13 or CYP2A7 or CYP2A6
   Evidence: PMID 9694844

17. Long-Chain-Fatty-Acid Coenzyme A Ligase, EC 6.2.1.3
   CoA + ATP + 6,7-Dihydro-5-Oxo-Leukotriene B4 ⇌ AMP + Diphosphate + 5-Oxo-12(R)-Hydroxy-Eicosa-8E,10E,14Z-Trienoyl Coenzyme A  (mitochondrion)
   Genes: ACSL4 or ACSBG1 or ACSL3 or ACSBG2 or SLC27A2 or ACSL1 or ACSL6 or ACSL5
   Evidence: PMID 9784915

18. Unspecific Monooxygenase, EC 1.14.14.1
   H+ + NADPH + 6,7-Dihydro-5-Oxo-Leukotriene B4 ⇌ NADP+ + 6,7-Dihydro-Leukotriene B4  (peroxisome)
   Genes: CYP3A43 or CYP2D6 or CYP3A5 or CYP2C18 or CYP2E1 or CYP2J2 or CYP19A1 or CYP1B1 or CYP2C9 or CYP2C8 or CYP1A1 or CYP1A2 or CYP4B1 or CYP2U1 or CYP3A4 or CYP3A7 or CYP2C19 or CYP2S1 or CYP4F11 or CYP4Z1 or CYP4F12 or CYP4X1 or CYP4F8 or CYP2B6 or CYP2F1 or CYP2A13 or CYP2A7 or CYP2A6
   Evidence: PMID 9694844

19. Long-Chain-Fatty-Acid Coenzyme A Ligase, EC 6.2.1.3
   CoA + ATP + 6,7-Dihydro-5-Oxo-Leukotriene B4 ⇌ AMP + Diphosphate + 5-Oxo-12(R)-Hydroxy-Eicosa-8E,10E,14Z-Trienoyl Coenzyme A  (peroxisome)
   Genes: ACSL4 or ACSBG1 or ACSL3 or ACSBG2 or SLC27A2 or ACSL1 or ACSL6 or ACSL5
   Evidence: PMID 9784915

20. HMR_1186, EC 1.14.14.1
   5-Oxo-6E-12-Epi-Leukotriene B4 ⇌ 5-Oxo-(6E,8Z,11Z,14Z)-Eicosatetraenoic Acid  (cytosol)
   Evidence: PMID 1326548, 7929234

21. Carbonyl Reductase (NADPH), EC 1.1.1.184
   H+ + NADPH + 5-Oxo-6E-12-Epi-Leukotriene B4 ⇌ NADP+ + 6E-12-Epi-Leukotriene B4 (5S,12S-Dihydroxy-6E,8E,10E,14Z-Eicosatetraenoic Acid)  (cytosol)
   Genes: DHRS4 or CBR1 or CBR3
   Evidence: PMID 9694844

22. HMR_1197
   NADP+ + 6,7-Dihydro-12-Epi-Leukotriene B4 ⇌ H+ + NADPH + 6,7-Dihydro-5-Oxo-12-Epi-Leukotriene B  (cytosol)

23. HMR_1198
   NADP+ + 6,7-Dihydro-12-Epi-Leukotriene B4 ⇌ H+ + NADPH + 6,7-Dihydro-5-Oxo-12-Epi-Leukotriene B  (mitochondrion)

24. HMR_1199
   NADP+ + 6,7-Dihydro-12-Epi-Leukotriene B4 ⇌ H+ + NADPH + 6,7-Dihydro-5-Oxo-12-Epi-Leukotriene B  (peroxisome)

25. Carbonyl Reductase (NADPH), EC 1.1.1.184
   H+ + NADPH + 10,11-Dihydro-12-Oxo-Ltb4 → NADP+ + 10,11-Dihydro-Leukotriene B4  (mitochondrion)
   Genes: DHRS4 or CBR1 or CBR3
   Evidence: PMID 9862787, 8244977

26. Long-Chain-Fatty-Acid Coenzyme A Ligase, EC 6.2.1.3
   CoA + ATP + 10,11-Dihydro-Leukotriene B4 ⇌ AMP + Diphosphate + 10,11-Dihydro-Ltb4 Coenzyme A  (mitochondrion)
   Genes: ACSL4 or ACSBG1 or ACSL3 or ACSBG2 or SLC27A2 or ACSL1 or ACSL6 or ACSL5
   Evidence: PMID 9784915

27. HMR_1247, EC 6.2.1.3
   H2O + NAD+ + CoA + FAD + W-Carboxy Leukotriene B4 → H+ + NADH + Acetyl Coenzyme A + FADH2 + 18-Carboxy Dinor Leukotriene B4  (mitochondrion)

28. Carbonyl Reductase (NADPH), EC 1.1.1.184
   NADP+ + 10,11-Dihydro-12-Epi-Leukotriene B4 ⇌ H+ + NADPH + 10,11-Dihydro-12-Oxo-Ltb4  (cytosol)
   Genes: DHRS4 or CBR1 or CBR3

29. Choloyl Coenzyme A Hydrolase, EC 3.1.2.27, 2.3.1.65
   H2O + Omega-Cooh-Tetranor-Leukotriene E3 Coenzyme A → CoA + Omega-Cooh-Tetranor-Leukotriene E3  (peroxisome)
   Genes: ACOT8 or BAAT

30. Acyl Coenzyme A Oxidase, EC 1.3.3.6
   5 H+ + Oxygen + Omega-Cooh-Tetranor-Leukotriene E3 Coenzyme A → Hydrogen Peroxide + 13E-Tetranor-16-Oxo-16 Coenzyme A-Lte4  (peroxisome)
   Genes: ACOX3 or ACOX1

31. Carbonyl Reductase (NADPH), EC 1.1.1.184
   H+ + NADPH + 10,11-Dihydro-12-Oxo-Ltb4 → NADP+ + 10,11-Dihydro-Leukotriene B4  (peroxisome)
   Genes: DHRS4 or CBR1 or CBR3
   Evidence: PMID 9862787, 8244977

32. Long-Chain-Fatty-Acid Coenzyme A Ligase, EC 6.2.1.3
   CoA + ATP + 10,11-Dihydro-Leukotriene B4 ⇌ AMP + Diphosphate + 10,11-Dihydro-Ltb4 Coenzyme A  (peroxisome)
   Genes: ACSL4 or ACSBG1 or ACSL3 or ACSBG2 or SLC27A2 or ACSL1 or ACSL6 or ACSL5
   Evidence: PMID 9784915

33. HMR_1151
   H+ + NADPH + 5-Oxo-6-Trans-Leukotriene B4 ⇌ NADP+ + 6,7-Dihydro-5-Oxo-Leukotriene B4  (endoplasmic reticulum)
   Genes: CYP3A43 or CYP2D6 or CYP3A5 or CYP2C18 or CYP2E1 or CYP2J2 or CYP19A1 or CYP1B1 or CYP2C9 or CYP2C8 or CYP1A1 or CYP1A2 or CYP4B1 or CYP2U1 or CYP3A4 or CYP3A7 or CYP2S1 or CYP4F11 or CYP4Z1 or CYP4F12 or CYP4X1 or CYP4F8 or CYP2B6 or CYP2F1 or CYP2A13 or CYP2A7 or CYP2A6

34. Carbonyl Reductase (NADPH), EC 1.1.1.184
   H+ + NADPH + 5-Oxo-6-Trans-Leukotriene B4 ⇌ NADP+ + 6-Trans-Leukotriene B4 (5S,12R-Dihydroxy-6E,8E,10E,14Z-Eicosatetraenoic Acid)  (mitochondrion)
   Genes: DHRS4 or CBR1 or CBR3
   Evidence: PMID 9694844

35. HMR_1149, EC 3.4.-.-
   H+ + NADPH + 5-Oxo-6-Trans-Leukotriene B4 ⇌ NADP+ + 6,7-Dihydro-5-Oxo-Leukotriene B4  (cytosol)
   Genes: CYP3A43 or CYP2D6 or CYP3A5 or CYP2C18 or CYP2E1 or CYP2J2 or CYP19A1 or CYP1B1 or CYP2C9 or CYP2C8 or CYP1A1 or CYP1A2 or CYP4B1 or CYP2U1 or CYP3A4 or CYP3A7 or CYP2S1 or CYP4F11 or CYP4Z1 or CYP4F12 or CYP4X1 or CYP4F8 or CYP2B6 or CYP2F1 or CYP2A13 or CYP2A7 or CYP2A6

Genes: LTC4S, GGT5, GGT1, GGT7, GGT6, GGT3P, DPEP1, DPEP3, DPEP2, HPGD, DHRS4, CBR1, CBR3, CYP4F11, CYP4F22, CYP4F2, CYP4F8, CYP4F3, ADHFE1, ADH6, ADH1A, ADH7, ADH1B, ADH5, ADH4, ADH1C, CYP3A43, CYP2D6, CYP3A5, CYP2C18, CYP2E1, CYP2J2, CYP19A1, CYP1B1, CYP2C9, CYP2C8, CYP1A1, CYP1A2, CYP4B1, CYP2U1, CYP3A4, CYP3A7, CYP2S1, CYP4Z1, CYP4F12, CYP4X1, CYP2B6, CYP2F1, CYP2A13, CYP2A7, CYP2A6, CYP2C19, ACSL4, ACSBG1, ACSL3, ACSBG2, SLC27A2, ACSL1, ACSL6, ACSL5, ACOT8, BAAT, ACOX3, ACOX1

Subsystem: Leukotriene metabolism